Pathway figure: Ceramide is the hub of sphingolipid metabolism
Paper: Regulation of ceramide channel formation and disassembly: Insights on the initiation of apoptosis. Majdouline Abou-Ghali, et al. Saudi J Biol Sci. 2015 Nov;22(6):760-772. PMC4625378, F2
Candidate Homo sapiens genes, from OCR of the figure and alias matching: CERS1, CERS6, CERS5, CERS3, CERS2, CERS4, DES, SMS
Candidate Mus musculus genes, from OCR of the figure and alias matching: Spt, Cers1, Cers6, Cers5, Cers3, Cers2, Cers4, Des, Sms

Caption: Ceramide is the hub of sphingolipid metabolism. In the cell three different pathways produce Cer: the de novo synthesis from serine and palmitoyl-CoA (top), SM hydrolysis (left) and the salvage pathway (right). Cer can be used to produce various simple and complex sphingolipids (bottom). The enzymes used in those pathways are boxed. SPT: serine palmitoyl transferase; KSR: 3-ketosphinganine reductase; CerS1-6: ceramide synthases 1–6; DES: dihydroceramide desaturase; SMS: SM synthase; SMase: sphingomyelinase.
